Apof, apolipoprotein F (Rattus norvegicus)

Lipid-related gene in the LIPID MAPS Proteome Database (LMP013597). Gene ID 500761. UniProt Q5M889.

Alternate names: apolipoprotein F; apo-F; liver regeneration-related protein LRRG151;
Map Location: 7q11
Function: Minor apolipoprotein that associates with LDL. Inhibits cholesteryl ester transfer protein (CETP) activity and appears to be an important regulator of cholesterol transport. Also associates to a lesser degree with VLDL, Apo-AI and Apo-AII (By similarity)
Subcellular Location: Secreted .
GO process: cholesterol efflux (IEA); cholesterol metabolic process (IEA); triglyceride metabolic process (IEA)
GO component: high-density lipoprotein particle (IEA); low-density lipoprotein particle (IEA)
Domains: Apolipoprotein F